MNXR135144: 3'-Phosphoadenylylsulfate:chondroitin 4'-sulfotransferase

Reaction: adenosine 3',5'-bisphosphate + Chondroitin 4-sulfate = 3'-phosphoadenylyl sulfate + Chondroitin
Not balanced or not checked.
EC numbers: 2.8.2.5 (chondroitin 4-sulfotransferase)

The same reaction in each source database:
- ModelSEED rxn06114 (3'-Phosphoadenylylsulfate:chondroitin 4'-sulfotransferase; R02180): 3-phosphoadenylylsulfate + Chondroitin = Adenosine 3-5-bisphosphate + H+ + Chondroitin 4-sulfate
